Pathway: glycerophospholipid metabolism
Organism: Rhizobium leguminosarum bv. trifolii (strain WSM2304)

Class: Membrane lipid metabolism

Member: Glycerol-3-phosphate dehydrogenase [NAD(P)+], gene gpsA (Rleg2_3697), UniProt B5ZTC4, EC 1.1.1.94
  dihydroxyacetone phosphate + NADH + H(+) => sn-glycerol 3-phosphate + NAD(+) [RHEA:11092]
  dihydroxyacetone phosphate + NADPH + H(+) => sn-glycerol 3-phosphate + NADP(+) [RHEA:11096]
  Location: Cytoplasm
  Evidence for the pathway: by sequence model
